EP300 (Homo sapiens): relations recorded in Comparative Toxicogenomics Database
Gene-to-gene relations here were derived automatically, often by joining two papers through a shared chemical. They need not mean that one gene acts on the other.

EP300 catalyses a step that precedes the step catalysed by SOD2 [PMID 15964507, 16619034, 17895890, 18930813, 19265433, 21355852 and 2 more].
EP300 changes the state of APEX1 [PMID 20856196]; BRD4; CCL2 [PMID 19158351, 25440059]; CHUK [PMID 33097607]; CTNNB1 [PMID 19047049]; PTK2 [PMID 30958996]; RELA [PMID 11533489, 12456660, 16135789, 19047049, 19521399]; SERPINE1 [PMID 11681624, 25440059]; TGFB1 [PMID 19268487, 25440059]; TP53 [PMID 12859901, 16024799, 17940011, 18485870, 19011621, 20228809 and 1 more].
EP300 controls consumption of diquat [PMID 25440059]; paraquat [PMID 25440059].
EP300 controls expression of ABCB1 [PMID 19047049]; ATF3 [PMID 30286430]; BCL2L1 [PMID 19047049, 23103841, 23275004]; BECN1 [PMID 33097607]; CYP1A1 [PMID 18842620]; CYP1B1 [PMID 18842620]; DRAM1 [PMID 33097607]; EDN1 [PMID 11278891, 12724418]; ITGB2 [PMID 16581781]; MAP1LC3B [PMID 33097607]; MMP9 [PMID 27634460]; PTEN; SQSTM1 [PMID 33097607]; TNFRSF10B [PMID 30958996]; TP53 [PMID 26768552]; ZBTB7A [PMID 25875864].
EP300 controls production of superoxide [PMID 25440059].
EP300 has its expression controlled by CD44 [PMID 19047049]; ERCC1 [PMID 22228707]; ERCC4 [PMID 22228707]; PKM [PMID 25707573]; TGFB2; TNF.
EP300 has its state changed by ABCB1 [PMID 15112361, 20153296, 21857970]; ABCC1 [PMID 12018890, 15031205, 23052202]; ABCC2 [PMID 17395887, 29681089]; ACE [PMID 14738173, 30409902]; ADIPOQ [PMID 16489025, 19081562, 23665804, 24771768, 25088689, 25725483 and 4 more]; ADRB2 [PMID 17369603, 30409902]; AGL [PMID 24700805, 25192544]; AGTR1 [PMID 17395887, 26599707]; AHR [PMID 8738555, 25192544]; AKR1C3 [PMID 16489025, 18487222, 19010312, 20036328, 20048160, 22258452 and 8 more]; ANXA1 [PMID 21777521, 30409902]; APEX1; APP [PMID 17395887, 33971107]; AQP7 [PMID 11972053, 32406909, 33097607]; AQP9 [PMID 11972053, 15031205, 15336539, 16968895, 19100828, 19341753 and 4 more]; AS3MT [PMID 21447609, 24632381, 28537708, 32406909, 33097607]; BICD1 [PMID 17395887, 31846791]; BMP15 [PMID 16489025, 22366471, 23665804, 24771768, 25088689, 25725483 and 4 more]; BMP2 [PMID 16489025, 23313114, 23665804, 24771768, 25088689, 25725483 and 4 more]; CAT [PMID 10899936, 17395887, 30409902, 30477822]; CCL5; CDH13 [PMID 17395887, 30476760]; CES1 [PMID 17977830, 18499340]; CGA [PMID 16489025, 19501113, 20378682, 22451503, 23665804, 24771768 and 6 more]; CGB3 [PMID 8263139, 16489025, 18191855, 18487222, 19368227, 20048160 and 13 more].
EP300 has its state changed by CGB5 [PMID 8263139, 16489025, 18191855, 18487222, 19368227, 20048160 and 13 more]; CGB8 [PMID 8263139, 16489025, 18191855, 18487222, 19368227, 20048160 and 13 more]; CHEK1 [PMID 33097607]; CHUK [PMID 33097607]; COMT [PMID 15288375, 16489025, 23665804, 24771768, 25088689, 25725483 and 4 more]; COX5A [PMID 24632381, 29751399]; CSF3 [PMID 15031205, 22940758]; CTSL [PMID 23968587, 32406909, 33097607]; CXCR1 [PMID 24632381, 29751399]; CYP19A1 [PMID 9435150, 16024248, 16030167, 16054388, 16489025, 16569475 and 12 more]; CYP1A1 [PMID 16489025, 17395887, 23665804, 24771768, 25088689, 25725483 and 7 more]; CYP1A2 [PMID 12814970, 17395887, 29681089, 30684530]; CYP1B1 [PMID 15479032, 19666078, 20153296, 30684530]; CYP2A6 [PMID 11376561, 18212800, 27129209]; CYP2B6 [PMID 17395887, 29681089]; CYP2C19 [PMID 9714305, 16489025, 17395887, 23665804, 24771768, 25088689 and 6 more]; CYP2D6 [PMID 17395887, 29681089]; CYP3A4 [PMID 18188457, 19487251]; DEK [PMID 25192544, 28558019]; DUSP1 [PMID 21911040, 30409902]; EGF [PMID 17805209, 30409902]; ESR1 [PMID 16061840, 16489025, 23665804, 24771768, 25088689, 25192544 and 6 more]; ESRRA [PMID 16489025, 20351196, 23665804, 24771768, 25088689, 25725483 and 4 more]; FAM66C [PMID 25192544, 34418280]; FGF20 [PMID 12360478, 30409902].
EP300 has its state changed by FGF21 [PMID 15902306, 25192544]; FGF8 [PMID 16489025, 23665804, 24771768, 25088689, 25725483, 27182052 and 3 more]; FGF9 [PMID 16489025, 22798350, 23665804, 24771768, 25088689, 25725483 and 4 more]; FLG [PMID 20123618, 24380925]; FSHB [PMID 8263139, 16489025, 17028438, 18487222, 18535249, 19081562 and 23 more]; G3BP1 [PMID 25192544, 35945655]; GCLC [PMID 24632381, 29751399]; GDF9 [PMID 16489025, 22366471, 23665804, 24771768, 25088689, 25725483 and 4 more]; GEMIN4 [PMID 17395887]; GRB14 [PMID 17395887, 27281273]; GSTM2 [PMID 10905636, 30409902]; GSTM3 [PMID 10905636, 30409902]; GSTO1 [PMID 16930657, 32406909, 33097607]; GSTP1 [PMID 17395887, 22228263, 24117884, 30477822]; GSTT1 [PMID 24632381, 27084675]; HIF1A [PMID 20042640, 30409902]; HMOX1 [PMID 19428335, 22155307, 30409902]; HNF1B [PMID 25192544, 32623698]; HPGD [PMID 19584167, 30409902]; HSD11B1 [PMID 18188457, 21453287]; HSD17B1 [PMID 16054388, 16489025, 18855374, 23665804, 24771768, 25088689 and 5 more]; HSD17B12 [PMID 16166196, 16489025, 17280614, 17641292, 23665804, 24771768 and 6 more]; HSD17B2 [PMID 16054388, 16489025, 23665804, 24771768, 25088689, 25725483 and 4 more]; HSD17B4 [PMID 16054388, 16489025, 23665804, 24771768, 25088689, 25725483 and 4 more]; HSD17B7 [PMID 16054388, 16489025, 23665804, 24771768, 25088689, 25725483 and 4 more].
EP300 has its state changed by IFNA1 [PMID 16568373, 27129209]; IFNA13 [PMID 16568373, 27129209]; IFNG [PMID 16568373, 27129209]; IGF1 [PMID 16489025, 17656051, 19081562, 21239528, 21315524, 22798350 and 12 more]; IGF2 [PMID 16489025, 23665804, 24055520, 24771768, 25088689, 25725483 and 4 more]; IL10 [PMID 7582491, 12548226, 30409902]; IL1A [PMID 8218930, 15167967, 21513769, 30409902]; IL1B [PMID 1515551, 7582491, 9266823, 11229466, 11854442, 12512699 and 25 more]; IL1F10 [PMID 17395887, 31846791]; IL1RN [PMID 17395887, 31846791]; IL6 [PMID 17395887, 25133672, 26911440]; INS [PMID 3511099, 7956951, 8725009, 8895337, 9589670, 11162573 and 20 more]; KAT2B [PMID 30409902]; KCND2 [PMID 25192544, 34418280]; KCNQ1 [PMID 17395887, 27281273]; KMT2D [PMID 25088689]; LHB [PMID 8263139, 16489025, 18487222, 19394185, 20048160, 22258452 and 9 more]; LPL [PMID 20628023, 25192544]; MIR149 [PMID 17395887, 34331613]; MIR23B [PMID 25192544, 34418280]; NAMPT [PMID 16489025, 23315983, 23665804, 24771768, 25088689, 25725483 and 4 more]; NAT2 [PMID 17395887, 25192544, 29681089]; NOS2 [PMID 21147091, 30409902]; NR0B2 [PMID 22062806, 25192544]; NR1I2 [PMID 24204015, 25192544, 26616219].
EP300 has its state changed by NR3C2 [PMID 24632381, 29751399]; NUPR1 [PMID 16822955, 25192544]; PDGFA [PMID 19201774, 30409902]; PKM [PMID 19047049, 22574221, 25192544]; PLD1 [PMID 17640750, 30409902]; PLD2 [PMID 17640750, 30409902]; PNP [PMID 12928150, 19248796, 32406909, 33097607]; PON2 [PMID 16185677, 25192544]; PPARA [PMID 20404010, 25192544]; PPARG [PMID 25192544, 32623698]; PRKAA2 [PMID 17395887, 29753072]; PRL [PMID 2943108, 12650681, 16489025, 18487222, 20048160, 22258452 and 8 more]; PSEN1 [PMID 17395887, 33971107]; PTGES [PMID 17369862, 19428335, 20042640, 30409902]; PTGES2 [PMID 30409902]; PTGS1 [PMID 10231640, 10718109, 14508638, 16894348, 17084486, 19751497 and 1 more]; PTGS2 [PMID 7575673, 8621535, 8662662, 9266823, 9705326, 10231640 and 54 more]; PTPRD [PMID 17395887, 27281273]; RBP4 [PMID 25192544, 31228551]; RETN [PMID 14671216, 25192544]; RNASEL [PMID 24651439, 25192544]; SGK2 [PMID 24204015, 25192544]; SIRT1 [PMID 20844277, 23257246, 30409902]; SLC22A1 [PMID 20153296, 21857970, 24947867]; SLC22A6 [PMID 21244849, 30684530].
EP300 has its state changed by SLC2A1 [PMID 15031205, 17064664, 21265952, 23615963, 25192544]; SLC31A1 [PMID 20856196, 25594011]; SLC3A1 [PMID 18845132, 25321483]; SLC5A1 [PMID 23927891, 25192544]; SLCO1A2 [PMID 20153296, 21857970, 24947867]; SLCO1B1 [PMID 16479312, 16534140, 17395887, 18188457, 20153296, 21857970 and 5 more]; SLCO1B3 [PMID 16534140, 17395887, 18188457, 20153296, 21857970, 24947867 and 2 more]; SLCO2A1 [PMID 20153296, 21857970, 24947867]; SLCO2B1 [PMID 20153296, 21857970, 24947867]; SLCO5A1 [PMID 20153296, 21857970, 24947867]; SOD2 [PMID 14514642, 17395887, 30409902, 30477822]; SULT1E1 [PMID 16489025, 23665804, 24771768, 25088689, 25725483, 27182052 and 3 more]; TAB2 [PMID 17395887]; TGFB1 [PMID 15138260, 16489025, 18635743, 23665804, 24229708, 24771768 and 6 more]; TGFB2; TNF [PMID 1515551, 1993070, 7956951, 9576062, 12743569, 15489888 and 22 more]; TNFSF10 [PMID 11750847, 27129209]; TRPV1 [PMID 17395887, 26599707]; TXN [PMID 24632381, 29751399]; UBE2E2 [PMID 17395887, 27281273]; VEGFA [PMID 21681689, 30409902]; VPS26A [PMID 17395887, 27281273]; WNT3A [PMID 34403729]; XPC [PMID 17395887, 26655675]; YWHAZ [PMID 25192544, 35945655].
EP300 is affected by 17beta-estradiol [PMID 16489025, 23665804, 24771768, 25088689, 25725483, 27182052 and 3 more]; 17beta-hydroxy-17-methylestra-4,9,11-trien-3-one [PMID 28751236]; 17beta-hydroxy-5alpha-androstan-3-one [PMID 18487222, 20048160, 22258452]; 2,3,4,7,8-Pentachlorodibenzofuran [PMID 21703235]; 2,3,7,8-Tetrachlorodibenzofuran [PMID 21703235]; 2,3,7,8-tetrachlorodibenzodioxine [PMID 16489025, 18842620, 19056653, 21703235, 34403729]; 2-(2-amino-3-methoxyphenyl)chromen-4-one [PMID 16928824]; 2-Hydroxy-6-(8,11,14-pentadecatrienyl)benzoic acid [PMID 18349320]; 5-aza-2'-deoxycytidine [PMID 17965222, 17977830]; 5-fluorouracil [PMID 27129209]; 8-Br-cAMP [PMID 22079614]; Arsenic Trioxide [PMID 15031205, 20458559]; Benzo[ghi]perylene [PMID 35182551]; CHIR 99021 [PMID 34403729]; Copper [PMID 30911355]; Delta(9)-tetrahydrocannabinol [PMID 29691375]; FR900359 [PMID 37730182]; Glucose [PMID 22228707, 25192544, 26045780]; Glyphosate [PMID 31295307]; Gold [PMID 27634460, 28433809]; Lactic Acid [PMID 30851411]; N(alpha)-methyl-L-tryptophan [PMID 31054353]; N-acetyl-L-cysteine [PMID 19281832]; N-benzyloxycarbonyl-L-leucyl-L-leucyl-L-leucinal [PMID 17927689]; Omeprazole [PMID 21703235].
EP300 is affected by Resveratrol [PMID 12002526, 12569576, 16928824, 19047049, 23297412, 24771768 and 4 more]; Zinc deficiency [PMID 16636310]; aconitine [PMID 32234357]; all-trans-retinoic acid [PMID 28053092]; amphotericin B [PMID 16189267]; antimycin A [PMID 33512557]; apigenin [PMID 20153296]; apocynin [PMID 19281832]; arsenite(3-) [PMID 32406909, 33097607]; azoxystrobin [PMID 33512557]; berberine [PMID 27311644]; bisphenol A [PMID 24533973, 25088689, 25725483, 27182052, 28751236]; butanal [PMID 26079696]; butyric acid [PMID 23524101]; cadmium atom [PMID 35301059]; caffeine [PMID 35688186]; camptothecin [PMID 10344722]; casticin [PMID 27862857]; chelator [PMID 30911355]; cisplatin [PMID 17498666, 20856196, 27392435]; cobalt dichloride [PMID 25192544]; copper(II) sulfate [PMID 19549813]; coumarin [PMID 35688186]; curcumin [PMID 17927689, 22258452]; cyproterone acetate [PMID 28751236].
EP300 is affected by deguelin [PMID 33512557]; deoxynivalenol [PMID 30286430]; dexamethasone [PMID 18188457]; dibenziodolium [PMID 19281832]; dicrotophos [PMID 28302478]; diethylstilbestrol [PMID 24533973, 25088689]; dinophysistoxin 1 [PMID 28939011]; dioxygen [PMID 16189267, 20153296]; disodium selenite [PMID 10344722]; doxorubicin [PMID 10344722, 11073966, 14975762, 15767673, 17498666, 28865727]; ellagic acid [PMID 12002526]; entinostat [PMID 20421217]; enzalutamide [PMID 30940724]; fenpyroximate [PMID 33512557]; fisetin [PMID 20153296]; flavone [PMID 20153296]; galangin [PMID 20153296]; gallic acid [PMID 27634460]; garcinol [PMID 19281832]; genistein [PMID 26768552, 30684530]; hyaluronic acid [PMID 19047049]; irinotecan [PMID 15956246]; iron dichloride [PMID 35984750]; ivermectin [PMID 32959892]; kaempferol [PMID 20153296].
EP300 is affected by kojic acid [PMID 16595896]; menadione [PMID 31238027]; mono(2-ethylhexyl) phthalate [PMID 20123618]; myricetin [PMID 20153296]; niclosamide [PMID 22576131]; ochratoxin A [PMID 30763683]; okadaic acid [PMID 28939011]; phorbol 13-acetate 12-myristate [PMID 24632381]; picoxystrobin [PMID 33512557]; pirinixic acid [PMID 20123618]; poly(ethylene imine) [PMID 28433809]; polychlorobiphenyl [PMID 21334430]; prostaglandin E2 [PMID 30409902]; prostaglandin J2 [PMID 22141352]; quercetin [PMID 15580028, 20153296, 21857970, 30958996]; rotenone [PMID 33512557]; scutellarin [PMID 25192544]; selenomethylselenocysteine [PMID 25321483]; silicon dioxide [PMID 23623845]; sodium arsenite [PMID 20006635]; sulforaphane [PMID 30684530]; sunitinib [PMID 31533062]; tamoxifen [PMID 23665804]; trichostatin A [PMID 15647279, 17330857, 20856196, 26768552, 28542535, 30958996]; urethane [PMID 28818685].
EP300 is affected by ursodeoxycholic acid [PMID 18188457]; valproic acid [PMID 25979313, 28853863, 29201983]; vorinostat [PMID 20421217, 30958996].
EP300 is in a complex with ABCB1; APEX1; AR; BIRC5; BMF; BRCA1; CHUK; COL1A2; COMT; CREBBP [PMID 8995708, 9267036, 9584200, 15546612]; CTNNB1 [PMID 15782138, 26841870]; CYP19A1; CYP1A1; CYP1B1; ESR1 [PMID 8876171, 11867769]; EZH2; G3BP1; GABPA; GAS6; HIF1A; HNF1A; HNF1B; HOTAIR; HOXB9; HOXC6.
EP300 is in a complex with IL6; IVL; KLK3; MMP9; NFE2L2; NR3C1; PPARA; PTGS2; RELA; SIRT1; SLC4A2; SP1; TGFBR2; TP53 [PMID 11070080]; TP73; UBE2C; YBX1; ZBTB7A.